dehydroprobetaenone I + AH2 = probetaenone I + A
Rhea reaction RHEA:61864

Participants:
- dehydroprobetaenone I: CHEBI:145061; formula C21H34O2, charge 0; SMILES CC[C@@H](C)[C@H]1C(C)=C[C@H]2C[C@@H](C)C[C@@H](C)[C@@H]2[C@@]1(C)C(=O)/C=C\O
- AH2 [hydrogen donor]: CHEBI:17499; formula H2R, charge 0; SMILES [H]*[H]
- probetaenone I: CHEBI:145062; formula C21H36O2, charge 0; SMILES CC[C@@H](C)[C@H]1C(C)=C[C@H]2C[C@@H](C)C[C@@H](C)[C@@H]2[C@@]1(C)C(=O)CCO
- A [hydrogen acceptor]: CHEBI:13193; formula R, charge 0; SMILES *
Reaction SMILES (left to right): [H][C@]12[C@H](C)C[C@H](C)C[C@]1([H])C=C(C)[C@H]([C@H](C)CC)[C@]2(C)C(=O)/C=C\O.[H]*[H]>>[H][C@]12[C@H](C)C[C@H](C)C[C@]1([H])C=C(C)[C@H]([C@H](C)CC)[C@]2(C)C(=O)CCO.*
Status: approved, chemically balanced.

Enzymes curated in Swiss-Prot (2 proteins, 2 organisms):
- Neocamarosporium betae (Beet black rot fungus) (Pleospora betae): bet4, Short-chain dehydrogenase/reductase bet4 (A0A0C6DRT7; physiological direction left-to-right; experimental; PMID:25530455)
- Parastagonospora nodorum (strain SN15 / ATCC MYA-4574 / FGSC 10173) (Glume blotch fungus) (Phaeosphaeria nodorum): sthC, Short-chain dehydrogenase/reductase sthC (Q0UK52; physiological direction left-to-right; experimental; PMID:31553484)

Literature: PMID:31553484, PMID:25530455
